MNXR191613: reaction in the MetaNetX namespace

Reaction: 2 5'-deoxyadenosine + 2 FMN + CO2 + 1-(beta-D-xylopyranosyl)cytosine + 2 L-methionine = 2 FMNH2 + 2 S-adenosyl-L-methionine + cytosylglucuronic acid + 2 H(+)
Mass and charge balanced.
Compounds:
- 5'-deoxyadenosine (MNXM1103313; chebi:17319), C10H13N5O3, charge 0, SMILES C[C@H]1O[C@@H](N2C=NC3=C2N=CN=C3N)[C@H](O)[C@@H]1O
- FMN (MNXM1364147; chebi:17621), C17H21N4O9P, charge 0, SMILES CC1=C(C)C=C2C(=C1)N=C1C(=O)NC(=O)N=C1N2C[C@H](O)[C@H](O)[C@H](O)COP(=O)(O)O
- CO2 (MNXM13; chebi:16526), CO2, charge 0, SMILES O=C=O
- 1-(beta-D-xylopyranosyl)cytosine (MNXM149010; chebi:132134), C9H13N3O5, charge 0, SMILES NC1=NC(=O)N([C@@H]2OC[C@@H](O)[C@H](O)[C@H]2O)C=C1
- L-methionine (MNXM738804; chebi:57844), C5H11NO2S, charge 0, SMILES CSCC[C@H]([NH3+])C(=O)[O-]
- FMNH2 (MNXM1107623; chebi:57618), C17H21N4O9P, charge -2, SMILES CC1=C(C)C=C2C(=C1)NC1=C(NC(=O)NC1=O)N2C[C@H](O)[C@H](O)[C@H](O)COP(=O)([O-])[O-]
- S-adenosyl-L-methionine (MNXM1363767; chebi:59789), C15H23N6O5S, charge 1, SMILES C[S+](CC[C@H]([NH3+])C(=O)[O-])C[C@H]1O[C@@H](N2C=NC3=C2N=CN=C3N)[C@H](O)[C@@H]1O
- cytosylglucuronic acid (MNXM147458; chebi:132133), C10H13N3O7, charge 0, SMILES NC1=NC(=O)N([C@@H]2O[C@H](C(=O)O)[C@@H](O)[C@H](O)[C@H]2O)C=C1
- H(+) (MNXM1; mnx:PROTON), H, charge 1, SMILES [H+]
EC numbers: 1.3.98

The same reaction in each source database:
- MetaCyc RXN-15942: 2 S-adenosyl-L-methionine + cytosyl-beta-D-glucuronate + 2 a reduced flavodoxin => cytosyl-alpha-L-arabinopyranose + CO2 + 2 5'-deoxyadenosine + 2 L-methionine + 2 an oxidized flavodoxin + H+
